Brimonidine Tartrate
Mesocricetus auratus, Comparative Toxicogenomics Database, MeSH D000068438

Effects on cell and tissue processes:
- Brimonidine Tartrate inhibits the reaction [ADA results in increased lipid catabolic process], in Adipocytes (PMID 7910434)
